A KEGG ortholog group

Pathways
  MAPK signaling pathway - yeast (map04011)
  Mitophagy - yeast (map04139)

Functional classification
  KEGG Orthology (KO) > Brite Hierarchies > Protein families: metabolism > Protein kinases
  Enzymes > 2. Transferases > 2.7  Transferring phosphorus-containing groups > 2.7.11  Protein-serine/threonine kinases > 2.7.11.25  this ortholog
  Protein kinases > Serine/threonine kinases: STE group > Other

This ortholog is mitogen-activated protein kinase kinase kinase.
KEGG ortholog K11229
Symbol: BCK1
EC: 2.7.11.25

Genes in model organisms
  Saccharomyces cerevisiae (budding yeast): BCK1
  Schizosaccharomyces pombe (fission yeast): mkh1

Cross-references
  COG: COG0515
  GO: 0004709

References
  Costigan C et al. A synthetic lethal screen identifies SLK1, a novel protein kinase homolog implicated in yeast cell morphogenesis and cell growth. Mol Cell Biol 12:1162-78 (1992) PMID:1545797
